ANP32D: innate immunity interactions
Curated in InnateDB. Organism: Homo sapiens.

- ANP32D interacts with EGR1 (physical association; ANP32D dna). chromatin immunoprecipitation assay, prostate cancer cell line, PMID 19032775